SUV39H1: pathway-derived functional interactions
Reactome functional interaction network. Organism: Homo sapiens.

- SUV39H1 acts on [catalysis, same complex, shared input] H3-3A, H3C1, H3C15, H4C1.
- SUV39H1 is acted on by [activation] ATF7IP, CCND1, CCND2, CCND3, CDK4, CDK6, SETDB1.
- SUV39H1 is functionally linked, without direction, to [same complex, shared input] E2F1, E2F2, E2F3, RB1, RRP8, SIRT1, TFDP1.